OR9K2 (olfactory receptor, family 9, subfamily K, member 2)
Signalling relations curated in SPIKE. Organism: Homo sapiens.

Member of: Olfactory receptors-F9 (family)